CSDA: innate immunity interactions
Curated in InnateDB. Organism: Homo sapiens.

BMI1 interacts with CSDA (physical association). coimmunoprecipitation, epithelial cell, prostate gland, PMID 24457600; affinity chromatography technology, PMID 24457600
CSDA interacts with HBG2 (physical association; HBG2 dna). chromatin immunoprecipitation assay, lymphocyte, chronic myeloid leukemia cell line, PMID 20636440
EZH2 interacts with CSDA (physical association). anti bait coimmunoprecipitation, epithelial cell, prostate gland, PMID 24457600; affinity chromatography technology, PMID 24457600
RNF2 interacts with CSDA (physical association). anti bait coimmunoprecipitation, epithelial cell, prostate gland, PMID 24457600; affinity chromatography technology, PMID 24457600
SUZ12 interacts with CSDA (physical association). anti bait coimmunoprecipitation, epithelial cell, prostate gland, PMID 24457600; affinity chromatography technology, PMID 24457600